EDC4: pathway-derived functional interactions
Reactome functional interaction network. Organism: Homo sapiens.

EDC4 acts on [catalysis] LSM1, LSM2, LSM3, LSM4, LSM5, LSM6, LSM7, PATL1.
EDC4 is functionally linked, without direction, to [same complex] DCP1A, DCP1B, DCP2, DDX6, EDC3.